epoxiconazole
organism not stated, Comparative Toxicogenomics Database, MeSH C109476

Interactions in context:
- epoxiconazole binds to and results in decreased activity of AR protein (PMID 20708073)
- [epoxiconazole co-treated with propiconazole] promotes the reaction [tebuconazole inhibits the reaction [Metribolone results in increased activity of AR protein]] (PMID 20132345)
- [epoxiconazole co-treated with tebuconazole] promotes the reaction [propiconazole inhibits the reaction [Metribolone results in increased activity of AR protein]] (PMID 20132345)
- epoxiconazole inhibits the reaction [Metribolone results in increased activity of AR protein] (PMID 20132345)
- [propiconazole co-treated with tebuconazole] promotes the reaction [epoxiconazole inhibits the reaction [Metribolone results in increased activity of AR protein]] (PMID 20132345)
